# H16_A0963 regulon

Organism: Ralstonia metallidurans CH34
Source: RegPrecise 3
Regulator type: Transcription factor
Size: 2 genes in 1 operons
Method: comparative genomics reconstruction; positions are relative to the first gene's start codon

Regulated operons:
- PF02627-PF07883. Site: ATTGGTCAC-(16)-ATCGGTACT-(5)-GTCACCACT at -115 (score 9.7). Genes: PF02627 (Rmet_4317): 4-carboxymuconolactone decarboxylase domain/alkylhydroperoxidase AhpD family core domain protein; PF07883 (Rmet_4316): Cupin 2, conserved barrel.

Regulator family: GntR/MocR
Regulator locus tag: Rmet_4318
Regulog: H16_A0963 - Ralstonia
